Type: synthetic organic, approved drug

Targets:
1. phosphodiesterase 2A [PDE2A] (inhibitor, inhibition; pIC50 6.5; human; PMID 10644042)
2. phosphodiesterase 3A [PDE3A] (inhibitor, inhibition, selective; pIC50 6.3-6.4; human; PMID 10644042, 14592490)
3. phosphodiesterase 3B [PDE3B] (inhibitor, inhibition, selective; pIC50 6.0; human; PMID 10644042)
4. phosphodiesterase 5A [PDE5A] (inhibitor, inhibition; pIC50 7.3; human)

Ligand: milrinone